# CRHR1
Type: protein
Organism: Homo sapiens
Identifier: P34998
Protein name: Corticotropin-releasing hormone receptor 1

Curated causal relations that act on it:
- CRH (Corticotropin-releasing hormone) up-regulates CRHR1 by binding.
  Evidence (PMID 11416224; Homo sapiens): Crf and ucn bind and activate crf-r1 with similarly high affinities.
- GABA-A (protein family: GABRP, GABRD, GABRA1, GABRB1, GABRG2, GABRR1, GABRB3, GABRR2, GABRA5, GABRA3, GABRA2, GABRB2, GABRA4, GABRE, GABRA6, GABRG1, GABRG3, GABRQ) down-regulates CRHR1 (indirect).
  Evidence (PMID 33536967; Homo sapiens, hypothalamus): OT inhibits corticotropin-releasing factor (CRF) mRNA expression at the hypothalamus, resulting in antistress and anti-anxiety effects  It has been demonstrated that the inhibitory effect of OT on CRF mRNA expression is not a direct one on CRF neurons. GABAergic neurons are present in the surroundings of the PVN (peri-PVN). These GABA-projecting neurons into the PVN inhibits CRF expression via GABAA receptors
- GABA-A (a1-b1-g2) receptor (complex: GABRA1, GABRB1, GABRG2) down-regulates CRHR1 (indirect).
  Evidence (PMID 33536967; Homo sapiens, hypothalamus): OT inhibits corticotropin-releasing factor (CRF) mRNA expression at the hypothalamus, resulting in antistress and anti-anxiety effects  It has been demonstrated that the inhibitory effect of OT on CRF mRNA expression is not a direct one on CRF neurons. GABAergic neurons are present in the surroundings of the PVN (peri-PVN). These GABA-projecting neurons into the PVN inhibits CRF expression via GABAA receptors
- GABA-A (a2-b1-g2) receptor (complex: GABRB1, GABRG2, GABRA2) down-regulates CRHR1 (indirect).
  Evidence (PMID 33536967; Homo sapiens, hypothalamus): OT inhibits corticotropin-releasing factor (CRF) mRNA expression at the hypothalamus, resulting in antistress and anti-anxiety effects  It has been demonstrated that the inhibitory effect of OT on CRF mRNA expression is not a direct one on CRF neurons. GABAergic neurons are present in the surroundings of the PVN (peri-PVN). These GABA-projecting neurons into the PVN inhibits CRF expression via GABAA receptors
- GABA-A (a3-b1-g2) receptor (complex: GABRB1, GABRG2, GABRA3) down-regulates CRHR1 (indirect).
  Evidence (PMID 33536967; Homo sapiens, hypothalamus): OT inhibits corticotropin-releasing factor (CRF) mRNA expression at the hypothalamus, resulting in antistress and anti-anxiety effects  It has been demonstrated that the inhibitory effect of OT on CRF mRNA expression is not a direct one on CRF neurons. GABAergic neurons are present in the surroundings of the PVN (peri-PVN). These GABA-projecting neurons into the PVN inhibits CRF expression via GABAA receptors
- GABA-A (a4-b1-g2) receptor (complex: GABRB1, GABRG2, GABRA4) down-regulates CRHR1 (indirect).
  Evidence (PMID 33536967; Homo sapiens, hypothalamus): OT inhibits corticotropin-releasing factor (CRF) mRNA expression at the hypothalamus, resulting in antistress and anti-anxiety effects  It has been demonstrated that the inhibitory effect of OT on CRF mRNA expression is not a direct one on CRF neurons. GABAergic neurons are present in the surroundings of the PVN (peri-PVN). These GABA-projecting neurons into the PVN inhibits CRF expression via GABAA receptors
- GABA-A (a4-b2-d) receptor (complex: GABRD, GABRB2, GABRA4) down-regulates CRHR1 (indirect).
  Evidence (PMID 33536967; Homo sapiens, hypothalamus): OT inhibits corticotropin-releasing factor (CRF) mRNA expression at the hypothalamus, resulting in antistress and anti-anxiety effects  It has been demonstrated that the inhibitory effect of OT on CRF mRNA expression is not a direct one on CRF neurons. GABAergic neurons are present in the surroundings of the PVN (peri-PVN). These GABA-projecting neurons into the PVN inhibits CRF expression via GABAA receptors
- GABA-A (a4-b3-d) receptor (complex: GABRD, GABRB3, GABRA4) down-regulates CRHR1 (indirect).
  Evidence (PMID 33536967; Homo sapiens, hypothalamus): OT inhibits corticotropin-releasing factor (CRF) mRNA expression at the hypothalamus, resulting in antistress and anti-anxiety effects  It has been demonstrated that the inhibitory effect of OT on CRF mRNA expression is not a direct one on CRF neurons. GABAergic neurons are present in the surroundings of the PVN (peri-PVN). These GABA-projecting neurons into the PVN inhibits CRF expression via GABAA receptors
- GABA-A (a5-b1-g2) receptor (complex: GABRB1, GABRG2, GABRA5) down-regulates CRHR1 (indirect).
  Evidence (PMID 33536967; Homo sapiens, hypothalamus): OT inhibits corticotropin-releasing factor (CRF) mRNA expression at the hypothalamus, resulting in antistress and anti-anxiety effects  It has been demonstrated that the inhibitory effect of OT on CRF mRNA expression is not a direct one on CRF neurons. GABAergic neurons are present in the surroundings of the PVN (peri-PVN). These GABA-projecting neurons into the PVN inhibits CRF expression via GABAA receptors
- GABA-A (a6-b1-g2) receptor (complex: GABRB1, GABRG2, GABRA6) down-regulates CRHR1 (indirect).
  Evidence (PMID 33536967; Homo sapiens, hypothalamus): OT inhibits corticotropin-releasing factor (CRF) mRNA expression at the hypothalamus, resulting in antistress and anti-anxiety effects  It has been demonstrated that the inhibitory effect of OT on CRF mRNA expression is not a direct one on CRF neurons. GABAergic neurons are present in the surroundings of the PVN (peri-PVN). These GABA-projecting neurons into the PVN inhibits CRF expression via GABAA receptors
- GABA-A (a6-b2-d) receptor (complex: GABRD, GABRB2, GABRA6) down-regulates CRHR1 (indirect).
  Evidence (PMID 33536967; Homo sapiens, hypothalamus): OT inhibits corticotropin-releasing factor (CRF) mRNA expression at the hypothalamus, resulting in antistress and anti-anxiety effects  It has been demonstrated that the inhibitory effect of OT on CRF mRNA expression is not a direct one on CRF neurons. GABAergic neurons are present in the surroundings of the PVN (peri-PVN). These GABA-projecting neurons into the PVN inhibits CRF expression via GABAA receptors
- GABA-A (a6-b3-d) receptor (complex: GABRD, GABRB3, GABRA6) down-regulates CRHR1 (indirect).
  Evidence (PMID 33536967; Homo sapiens, hypothalamus): OT inhibits corticotropin-releasing factor (CRF) mRNA expression at the hypothalamus, resulting in antistress and anti-anxiety effects  It has been demonstrated that the inhibitory effect of OT on CRF mRNA expression is not a direct one on CRF neurons. GABAergic neurons are present in the surroundings of the PVN (peri-PVN). These GABA-projecting neurons into the PVN inhibits CRF expression via GABAA receptors